# Mvk
Organism: Mus musculus
Protein name: Mevalonate kinase

Ligands in cell-cell communication lists:
1. Dimethylallylpyrophosphate: listed by MEBOCOST; metabolite enzyme
2. Farnesyl pyrophosphate: listed by MEBOCOST; metabolite enzyme
3. Geranyl-PP: listed by MEBOCOST; metabolite enzyme
4. Geranylgeranyl-PP: listed by MEBOCOST; metabolite enzyme
5. Isopentenyl pyrophosphate: listed by MEBOCOST; metabolite enzyme